Caption: The pyruvate–glyoxalate pathway. The pyr-glyox pathway starts with the aldol reaction depicted in (A). The pathway between pyruvate and glyoxalate in the presence of reduced Fe2+ (B). The cycle involves aldol/retro-aldol condensation (orange arrows, e.g., pyr + glyox → hydroxyglutarate and isocitrate → succinate + glyoxalate for aldol and retro-aldol reactions, respectively), hydration/retrohydration (blue arrows, e.g., hydroxyglutarate → oxopentenedioate), oxidative decarboxylation (green arrows, oxalohydroxyglutarate → isocitrate + CO2) and reduction/oxidation (violet arrows, e.g., succinate → fumarate). From [9]
Paper: The Pyruvate–Glyoxalate Pathway as a Toxicity Assessment Tool of Xenobiotics: Lessons from Prebiotic Chemistry. François Gagné, et al. J Xenobiot. 2025 Dec;15(6). PMC12734312, F1
Pathway figure: Pyruvate–glyoxalate pathway
